MNXR158491: Stearoyl Coenzyme A 9-Desaturase

Reaction: 10Z-heptadecenoyl-CoA + NADP(+) + 2 H2O = heptadecanoyl-CoA + H(+) + O2 + NADPH
Mass and charge balanced.
Compounds:
- 10Z-heptadecenoyl-CoA (MNXM1104006; chebi:180814), C38H62N7O17P3S, charge -4, SMILES CCCCCC/C=C\CCCCCCCCC(=O)SCCNC(=O)CCNC(=O)[C@H](O)C(C)(C)COP(=O)([O-])OP(=O)([O-])OC[C@H]1O[C@@H](N2C=NC3=C2N=CN=C3N)[C@H](O)[C@@H]1OP(=O)([O-])[O-]
- NADP(+) (MNXM5; chebi:58349), C21H25N7O17P3, charge -3, SMILES NC(=O)C1=CC=C[N+]([C@@H]2O[C@H](COP(=O)([O-])OP(=O)([O-])OC[C@H]3O[C@@H](N4C=NC5=C4N=CN=C5N)[C@H](OP(=O)([O-])[O-])[C@@H]3O)[C@@H](O)[C@H]2O)=C1
- H2O (WATER; mnx:WATER), H2O, charge 0, SMILES [H]O[H]
- heptadecanoyl-CoA (MNXM1104779; chebi:74307), C38H64N7O17P3S, charge -4, SMILES CCCCCCCCCCCCCCCCC(=O)SCCNC(=O)CCNC(=O)[C@H](O)C(C)(C)COP(=O)([O-])OP(=O)([O-])OC[C@H]1O[C@@H](N2C=NC3=C2N=CN=C3N)[C@H](O)[C@@H]1OP(=O)([O-])[O-]
- H(+) (MNXM1; mnx:PROTON), H, charge 1, SMILES [H+]
- O2 (MNXM735438; chebi:15379), O2, charge 0, SMILES O=O
- NADPH (MNXM738702; chebi:57783), C21H26N7O17P3, charge -4, SMILES NC(=O)C1=CN([C@@H]2O[C@H](COP(=O)([O-])OP(=O)([O-])OC[C@H]3O[C@@H](N4C=NC5=C4N=CN=C5N)[C@H](OP(=O)([O-])[O-])[C@@H]3O)[C@@H](O)[C@H]2O)C=CC1

The same reaction in each source database:
- BiGG HMR_2288 (Stearoyl Coenzyme A 9-Desaturase): 2 H2O H2O + Nicotinamide adenine dinucleotide phosphate + 10Z-Heptadecenoyl Coenzyme A = H+ + Nicotinamide adenine dinucleotide phosphate - reduced + O2 O2 + Heptadecanoyl coa
- VMH HMR_2288: O2 + h + Nicotinamide adenine dinucleotide phosphate - reduced + heptadecanoyl coa => 2 Water + Nicotinamide adenine dinucleotide phosphate + 10Z-Heptadecenoyl Coenzyme A
